multiple organisms: enzymatic reactions outside pathways, EC 3.1 (part 3 of 3)

Source: MetaCyc

Reactions (part 3 of 3):
- a 2-O-acetylated rhamnogalacturonan I + H2O => a rhamnogalacturonan type I + acetate (EC 3.1.1.86; RXN-12097)
   enzyme: rhamnogalacturonan 2-O-acetylesterase [Aspergillus aculeatus], encoded by rha1 (Q00017)
- cytidine-3'-monophosphate + H2O => cytidine + phosphate (EC 3.1.3.6; RXN-14090)
   enzyme: 3'CMP phosphatase [Escherichia coli], encoded by phoA (b0383); located in periplasm (sensu Gram-negative Bacteria)
   enzyme: cytidine 3'-phosphate phosphohydrolase [Escherichia coli], encoded by umpG (b2744); cofactors: Mn2+; located in cytosol
   enzyme: cytidine 3' nucleotidase [Escherichia coli], encoded by cpdB (b4213); located in periplasm (sensu Gram-negative Bacteria)
- [dermatan-sulfate] containing 2-O-sulfo-α-L-iduronate + H2O => a [dermatan] containing α-L-iduronate + sulfate + H+ (EC 3.1.6.13; RXN-11569)
   enzyme: iduronate 2-sulfatase, gene not recorded (protein iduronate 2-sulfatase 14 kDa chain + iduronate 2-sulfatase 42 kDa chain)
   enzyme: iduronate-2-sulfatase [Homo sapiens], encoded by IDS
- DNA combined with exogenous DNA to form a recombinational junction + H2O => resolution of recombinational junction formation of two intact strands (EC 3.1.21.10; 3.1.22.4-RXN)
   enzyme: resolvasome [Escherichia coli], encoded by ruvC (b1863) + ruvB (b1860) + ruvA (b1861); located in cytosol
- RNase G degradation substrate mRNA + H2O => 2 mRNA fragment (EC 3.1.26.12; RXN0-6523)
   enzyme: ribonuclease [Escherichia coli], encoded by rng (b3247)
- poly-[(R)-3-hydroxybutanoate] + H2O => poly-[(R)-3-hydroxybutanoate] + (R)-3-hydroxybutanoate (EC 3.1.1.75; 3.1.1.75-RXN)
   enzyme: poly(3-hydroxybutyrate) depolymerase [Paucimonas lemoignei], encoded by phaZ7 (Q939Q9); inhibited by diisopropyl fluorophosphate, Mn2+, EDTA
- an sn-glycero-3-phospho-N-(acyl)ethanolamine + H2O => an N-acylethanolamine + sn-glycerol 3-phosphate + H+ (EC 3.1.4.46; RXN-20557)
   enzyme: sn-glycero-3-phospho-N-(acyl)ethanolamine phosphodiesterase [Homo sapiens], encoded by GDE1 (Q9NZC3); located in cytoplasm, plasma membrane (sensu Animalia)
- D-myo-inositol (1,2,3,4,5)-pentakisphosphate + H2O => D-myo-inositol (2,3,4,5) tetrakisphosphate + phosphate (EC 3.1.3.62; RXN-17495)
   enzyme: D-myo-inositol (2,3,4,5) pentakisphosphate phosphohydrolase [Escherichia coli], encoded by appA (b0980); located in periplasm (sensu Gram-negative Bacteria)
- 5-fluorouridine 5'-monophosphate + H2O => 5-fluorouridine + phosphate (EC 3.1.3.M8; RXN-21067)
   enzyme: Pyrimidine 5'-nucleotidase YjjG [Escherichia coli], encoded by yjjG (b4374); located in cytosol
- 4-nitrophenyl phosphate + H2O => 4-nitrophenol + phosphate + H+ (EC 3.1.3.41; 4-NITROPHENYLPHOSPHATASE-RXN)
   enzyme: 4-nitrophenyl phosphate phosphatase, gene not recorded (protein purple acid phosphatase)
   enzyme: nitrophenyl phosphatase [Escherichia coli], encoded by ushA (b0480); located in periplasm (sensu Gram-negative Bacteria)
   enzyme: 4-nitrophenyl phosphate phosphatase [Escherichia coli], encoded by phoA (b0383); located in periplasm (sensu Gram-negative Bacteria)
   enzyme: 4-nitrophenylphosphatase [Arabidopsis thaliana], encoded by PAP26; located in extracellular space, vacuole
   enzyme: 4-nitrophenylphosphatase [Arabidopsis thaliana], encoded by PAP12; located in extracellular space
- PAI-1-2 + H2O => H+ + N-(butyryl)-L-homoserine (EC 3.1.1.81; RXN-10050)
   enzyme: N-(butyryl)homoserine lactone lactonohydrolase [Bacillus sp. 240B1], encoded by aiiA (Q9L8R8)
- a double stranded DNA + H2O => a single stranded DNA + a 5'-phosphomononucleotide (EC 3.1.11.-; RXN0-5039)
   enzyme: DNA exonuclease [Escherichia coli], encoded by recE (b1350)
   enzyme: 5' to 3' exonuclease [Escherichia coli], encoded by polA (b3863); located in cytosol
- a ribonucleic acid + H2O => a nucleoside 5'-monophosphate (EC 3.1.13.-; RXN0-4223)
   enzyme: 3' → 5' RNA exonuclease [Escherichia coli], encoded by tatD (b4483); located in cytosol
   enzyme: 5' → 3' exonuclease [Escherichia coli], encoded by yciV (b1266); located in cytosol
   enzyme: RNase T exonuclease [Escherichia coli], encoded by rnt (b1652); cofactors: Co2+, Mn2+, Mg2+; located in cytosol
- a 1-acyl-sn-glycero-3-phosphocholine + H2O => a carboxylate + sn-glycero-3-phosphocholine + H+ (EC 3.1.1.5; LYSOPHOSPHOLIPASE-RXN)
   enzyme: phospholipase B [Saccharomyces cerevisiae], encoded by PLB3 (YOL011W), PLB2 (YMR006C), PLB1 (YMR008C)
   enzyme: Neuropathy Target Esterase [Saccharomyces cerevisiae], encoded by NTE1 (YML059C); located in endoplasmic reticulum membrane
   enzyme: lysophospholipase [Escherichia coli], encoded by tesA (b0494); inhibited by diisopropyl fluorophosphate (irreversible); located in periplasm (sensu Gram-negative Bacteria)
- a 7-isopropyl-4-methyloxepan-2-one + H2O => a 6-hydroxy-3,7-dimethyloctanoate + H+ (EC 3.1.1.83; RXN-9984)
   enzyme: 7-isopropyl-4-methyloxepan-2-one hydrolase [Rhodococcus erythropolis], encoded by mlhB (Q9EX73)
- a [chondroitin-sulfate] containing 6-O-sulfo-N-acetylgalactosamine + H2O => chondroitin-[core protein] + sulfate + H+ (EC 3.1.6.4; 3.1.6.4-RXN)
   enzyme: N-acetylgalactosamine-6-sulfatase [Homo sapiens], encoded by GALNS (P34059); located in lysosome lumen
- sn-glycero-3-phosphocholine + H2O => H+ + phosphocholine + glycerol (EC 3.1.4.38; 3.1.4.38-RXN)
   enzyme: glycerophosphocholine cholinephosphodiesterase, gene not recorded; activated by EDTA, Ca2+, Na+, L-dithiothreitol, 2-mercaptoethanol; inhibited by Mn2+, Fe2+, Zn2+, dimethyl sulfoxide, Cu2+, Co2+
   enzyme: glycerophosphocholine cholinephosphodiesterase [Streptomyces sanglieri], encoded by gpc-cp
- a sphingomyelin + H2O => a ceramide + phosphocholine + H+ (EC 3.1.4.12; SPHINGOMYELIN-PHOSPHODIESTERASE-RXN)
   enzyme: sphingomyelin phosphodiesterase [Mus musculus], encoded by Smpd3 (Q9JJY3), Smpd4 (Q6ZPR5), Smpd1 (Q04519), Smpd2 (O70572)
   enzyme: ectonucleotide pyrophosphatase/phosphodiesterase [Mus musculus], encoded by Enpp7 (A2A5N7)
- cysteamine S-phosphate + H2O => cysteamine + phosphate (EC 3.1.3.-; RXN-14514)
   enzyme: cysteamine S-phosphate phosphatase [Escherichia coli], encoded by phoA (b0383); located in periplasm (sensu Gram-negative Bacteria)
- a DNA containing an apurinic/apyrimidinic site + H2O => 2 2'-deoxyribonucleoside 5'-monophosphate + H+ (EC 3.1.21.7; 3.1.21.7-RXN)
   enzyme: deoxyribonuclease V [Escherichia coli], encoded by nfi (b3998); located in cytosol
- acetylxylan + H2O => a (1→4)-β-D-xylan + acetate (EC 3.1.1.72; 3.1.1.72-RXN)
   enzyme: acetylxylan esterase [Trichoderma reesei], encoded by axe1 (Q99034)
   enzyme: acetylxylan esterase [Talaromyces purpureogenus], encoded by axeA (Q8NJP6), Axe2 (O59893)
- an N-acyl-1-acyl-2-lysophosphatidylethanolamine + H2O => an sn-glycero-3-phospho-N-(acyl)ethanolamine + a fatty acid + H+ (EC 3.1.1.4; RXN-20554)
   enzyme: N-acyl-1-acyl-2-lysophosphatidylethanolamine phosphodiesterase [Homo sapiens], encoded by ENPP2 (Q13822); located in plasma membrane (sensu Animalia)
   enzyme: N-acyl-1-acyl-lysophosphatidylethanolamine sn-1 acylhydrolase [Homo sapiens], encoded by ABHD4 (Q8TB40)
- D-myo-inositol (3,4)-bisphosphate + H2O => 1D-myo-inositol 3-monophosphate + phosphate (EC 3.1.3.66; RXN-10960)
   enzyme: inositol-3,4-bisphosphate 4-phosphatase [Homo sapiens], encoded by INPP4B (O15327), INPP4A (Q96PE3)
- an aryl sulfate + H2O => a phenol + sulfate + H+ (EC 3.1.6.1; ARYLSULFAT-RXN)
   enzyme: arylsulfatase [Pseudomonas aeruginosa], encoded by atsA (PA0183)
   enzyme: arylsulfatase [Volvox carteri], encoded by Q10723
- D-myo-inositol (2,3,4,5) tetrakisphosphate + H2O => D-myo-inositol (2,4,5) trisphosphate + phosphate (EC 3.1.3.62; RXN-17489)
   enzyme: D-myo-inositol (2,3,4,5) tetrakisphosphate phosphohydrolase [Escherichia coli], encoded by appA (b0980); located in periplasm (sensu Gram-negative Bacteria)
- diisopropyl fluorophosphate + H2O => 2 H+ + diisopropyl phosphate + fluoride (EC 3.1.8.2; DIISOPROPYL-FLUOROPHOSPHATASE-RXN)
   enzyme: Diisopropyl-fluorophosphatase [Alteromonas sp.], encoded by opaA (Q44238)
- cocaine + H2O => benzoylecgonine + methanol + H+ (EC 3.1.1.-; RXN-13424)
   enzyme: cocaine methylesterase [Homo sapiens], encoded by CES1 (P23141); located in extracellular space, endoplasmic reticulum
- D-glucose 1-phosphate + H2O => D-glucopyranose + phosphate (EC 3.1.3.-; RXN-17330)
   enzyme: glucose 1-phosphate phosphatase [Escherichia coli], encoded by phoA (b0383); located in periplasm (sensu Gram-negative Bacteria)
- a ribonucleoside 2',3'-cyclic phosphate + H2O => a ribonucleoside 3'-phosphate + H+ (EC 3.1.4.16; CYCPHOSDIESTER-RXN)
   enzyme: 2',3'-cyclic nucleotide 2'-phosphodiesterase [Escherichia coli], encoded by cpdB (b4213); activated by Co2+; inhibited by potassium cyanide, EDTA, Cu2+, Zn2+; located in periplasm (sensu Gram-negative Bacteria)
- D-glucosamine 6-phosphate + H2O => D-glucosamine + phosphate (EC 3.1.3.-; RXN-17745)
   enzyme: glucosamine 6-phosphate phosphatase [Escherichia coli], encoded by phoA (b0383); located in periplasm (sensu Gram-negative Bacteria)
- pheophytin b + H2O => H+ + pheophorbide b + phytol (EC 3.1.1.14; RXN-12686)
   enzyme: pheophytinase b [Arabidopsis thaliana], encoded by PPH (At5g13800); located in chloroplast
- α-D-mannose 1-phosphate + H2O => D-mannose + phosphate (EC 3.1.3.-; RXN-17725)
   enzyme: mannose 1-phosphate phosphatase [Escherichia coli], encoded by phoA (b0383); located in periplasm (sensu Gram-negative Bacteria)
- H2O + an acetyl ester => an alcohol + acetate + H+ (EC 3.1.1.6; ACETYLESTERASE-RXN)
   enzyme: acetylesterase, gene not recorded
   enzyme: acetylesterase [Escherichia coli], encoded by aes (b0476); located in cytosol
- 4-nitrophenyl butanoate + H2O => 4-nitrophenol + butanoate + 2 H+ (EC 3.1.1.2; RXN-20738)
   enzyme: 4-nitrophenyl butanoate esterase [Sulfolobus solfataricus], encoded by are (B5BLW5)
- L-glyceraldehyde 3-phosphate + H2O => L-glyceraldehyde + phosphate (EC 3.1.3.-; RXN0-7251)
   enzyme: L-glyceraldehyde 3-phosphate phosphatase [Escherichia coli], encoded by phoA (b0383); located in periplasm (sensu Gram-negative Bacteria)
- [heparan sulfate]-α-N-acetyl-D-glucosamine 6-O-sulfate + H2O => a [heparan sulfate]-N-acetyl-α-D-glucosamine + sulfate + H+ (EC 3.1.6.14; 3.1.6.14-RXN)
   enzyme: N-acetylglucosamine-6-sulfatase [Homo sapiens], encoded by GNS (P15586), GNS
   enzyme: N-acetylglucosamine-6-sulfatase, gene not recorded (protein N-acetylglucosamine-6-sulfatase 48 kDa chain + N-acetylglucosamine-6-sulfatase 32 kDa chain)
- cytidine 2'-monophosphate + H2O => cytidine + phosphate (EC 3.1.3.-; RXN-14511)
   enzyme: 2'CMP phosphatase [Escherichia coli], encoded by phoA (b0383); located in periplasm (sensu Gram-negative Bacteria)
- RNase II degradation substrate mRNA + H2O => a nucleoside 5'-monophosphate (EC 3.1.13.1; 3.1.13.1-RXN)
   enzyme: exoribonuclease II [Escherichia coli], encoded by rnb (b1286); cofactors: Mg2+, Mn2+; activated by ammonium, K+; inhibited by EDTA, Na+ (noncompetitive); located in cytosol
- arachidoyl-CoA + H2O => arachidate + coenzyme A + H+ (EC 3.1.2.2; RXN-9629)
   enzyme: arachidoyl-CoA hydrolase [Homo sapiens], encoded by ACOT4 (Q8N9L9); located in peroxisome
   enzyme: arachidoyl-CoA hydrolase [Homo sapiens], encoded by ACOT2 (P49753); located in mitochondrion, mitochondrial lumen, peroxisome
   enzyme: Cytosolic acyl coenzyme A thioester hydrolase [Homo sapiens], encoded by ACOT7 (O00154); located in cytosol, mitochondrion, cytoplasm, nuclear lumen
   enzyme: arachidoyl-CoA hydrolase [Homo sapiens], encoded by ACOT1 (Q86TX2); located in cytosol, cytoplasm
- H2O + acetyl-CoA => H+ + acetate + coenzyme A (EC 3.1.2.1; ACETYL-COA-HYDROLASE-RXN)
   enzyme: acetyl-CoA deacylase [Saccharomyces cerevisiae], encoded by ACH1 (YBL015W)
- cadusafos + H2O => bis(sec-butylsulfanyl)phosphinate + ethanol + H+ (EC 3.1.8.1; RXN-20735)
   enzyme: cadusafos hydrolase [Lactobacillus brevis], encoded by opdB (C0K3M4)
- dGMP + H2O => 2'-deoxyguanosine + phosphate (EC 3.1.3.89; RXN-14142)
   enzyme: dGMP 5'-phosphate phosphohydrolase [Escherichia coli], encoded by umpG (b2744); cofactors: Mn2+; located in cytosol
   enzyme: dGMP phosphatase [Escherichia coli], encoded by phoA (b0383); located in periplasm (sensu Gram-negative Bacteria)
- vinyl acetate + H2O => allyl alcohol + formate (EC 3.1.1.-; RXN-12087)
   enzyme: vinylacetate caboxylester hydrolase [Carica papaya], encoded by EST (P86276)
- phenylacetyl-CoA + H2O => phenylacetate + coenzyme A + H+ (EC 3.1.2.-; RXN0-7104)
   enzyme: phenylacetyl-CoA thioesterase [Escherichia coli], encoded by paaI (b1396); located in cytosol
- a [protein] C-terminal S-farnesyl-L-cysteine methyl ester + H2O => a [protein] C-terminal S-farnesyl-L-cysteine + H+ + methanol (EC 3.1.1.-; RXN-8409)
   enzyme: prenylcysteine methylesterase [Arabidopsis thaliana], encoded by PCME (At5g15860); inhibited by ebelactone B
- 3-hydroxybenzoyl-CoA + H2O => 3-hydroxybenzoate + coenzyme A + H+ (EC 3.1.2.-; RXN0-7046)
   enzyme: 3-hydroxybenzoyl-CoA thioesterase [Escherichia coli], encoded by entH (b0597); located in cytosol
- 2'-deoxyadenosine 3'-monophosphate + H2O => 2'-deoxyadenosine + phosphate (EC 3.1.3.34; RXN-14524)
   enzyme: 2'-deoxyadenosine 3'-monophosphate phosphatase [Escherichia coli], encoded by aphA (b4055); located in periplasm (sensu Gram-negative Bacteria)
- L-threonine 3-O-phosphate + H2O => L-threonine + phosphate (EC 3.1.3.-; RXN-14505)
   enzyme: L-threonine O-3-phosphate phosphatase [Escherichia coli], encoded by phoA (b0383), aphA (b4055); located in periplasm (sensu Gram-negative Bacteria)
- a double stranded DNA + H2O => 2 5'-phosphooligonucleotide (EC 3.1.21.1; 3.1.21.1-RXN)
   enzyme: endonuclease I [Escherichia coli], encoded by endA (b2945); cofactors: Mg2+; inhibited by a tRNA
- an N-(acyl)ethanolamine plasmalogen + H2O => a 2-lyso-(N-acyl)ethanolamine plasmalogen + a fatty acid + H+ (EC 3.1.1.4; RXN-20548)
   enzyme: N-(acyl)ethanolamine plasmalogen sn-2 acylhydrolase [Homo sapiens], encoded by PLA2G1B (P04054); located in secretory granule, cytosol, extracellular space
- 1D-myo-inositol 6-monophosphate + H2O => myo-inositol + phosphate (EC 3.1.3.25; RXN-10954)
   enzyme: myo-inositol-6-phosphate monophosphatase [Homo sapiens], encoded by IMPA2 (O14732)
   enzyme: myo-inositol-6-phosphate monophosphatase [Homo sapiens], encoded by IMPA1 (P29218); activated by Mg2+
   enzyme: inositol-6-phosphate monophosphatase [Homo sapiens], encoded by IMPAD1 (Q9NX62)
- H2O + 2-phospho-D-glycerate => (R)-glycerate + phosphate (EC 3.1.3.20; PHOSPHOGLYCERATE-PHOSPHATASE-RXN)
   enzyme: phosphoglycerate phosphatase [Escherichia coli], encoded by phoA (b0383); located in periplasm (sensu Gram-negative Bacteria)
- a sophorosyloxyfatty acid 6',6''-diacetate + H2O => a sophorosyloxyfatty acid  O(6'')-acetate + acetate + H+ (EC 3.1.1.6; RXN-13889)
   enzyme: sophorosyloxyfatty acid 6',6''-diacetate acetylestrase, gene not recorded (protein acetylesterase)
- myristoyl-CoA + H2O => H+ + myristate + coenzyme A (EC 3.1.2.2; RXN-9626)
   enzyme: Cytosolic acyl coenzyme A thioester hydrolase [Homo sapiens], encoded by ACOT7 (O00154); located in cytosol, mitochondrion, cytoplasm, nuclear lumen
   enzyme: myristoyl-CoA hydrolase [Homo sapiens], encoded by ACOT4 (Q8N9L9); located in peroxisome
   enzyme: myristoyl-CoA hydrolase [Homo sapiens], encoded by ACOT1 (Q86TX2); located in cytosol, cytoplasm
   enzyme: myristoyl-CoA hydrolase [Homo sapiens], encoded by ACOT2 (P49753); located in mitochondrion, mitochondrial lumen, peroxisome
- 3,4-dihydroxyphenylacetyl-CoA + H2O => (3,4-dihydroxyphenyl)acetate + coenzyme A + H+ (EC 3.1.2.-; RXN0-5065)
   enzyme: hydroxyphenylacetyl-CoA thioesterase [Escherichia coli], encoded by paaI (b1396); located in cytosol
- a pectin + H2O => a pectate + methanol + H+ (EC 3.1.1.11; RXN-19782)
   enzyme: pectinesterase [Solanum lycopersicum], encoded by PME1.9 (P14280)
   enzyme: pectinesterase [Citrus sinensis], encoded by PME4 (Q8GS16)
   enzyme: pectinesterase [Aspergillus niger], encoded by pme1 (P17872)
   enzyme: pectin methylesterase [Dickeya dadantii], encoded by pemA (Dda3937_03374)
- a double stranded DNA + H2O => 2 5'-phosphooligonucleotide (EC 3.1.11.5; RXN0-2605)
   enzyme: exodeoxyribonuclease V [Escherichia coli], encoded by recD (b2819) + recC (b2822) + recB (b2820)
- 1-palmitoyl-sn-glycerol 3-phosphate + H2O => 1-palmitoyl-sn-glycerol + phosphate (EC 3.1.3.106; RXN-19710)
   enzyme: 1-palmitoyl-sn-glycerol 3-phosphate phosphatase [Arabidopsis thaliana], encoded by NPC3 (At3g03520)
- coumaphos + H2O => chlorferone + diethylthiophosphate + H+ (EC 3.1.8.1; RXN-20732)
   enzyme: coumaphos hydrolase [Lactobacillus brevis], encoded by opdB (C0K3M4)
- a DNA-3'-deoxyribose-5-phosphate + H2O => a [DNA]-3'-hydroxyl + 2-deoxy-D-ribose 5-phosphate + H+ (EC 3.1.4.-; RXN-21305)
   enzyme: Endonuclease 4 [Escherichia coli], encoded by nfo (b2159); located in cytosol
- uridine 3'-monophosphate + H2O => uridine + phosphate (EC 3.1.3.6; RXN-14115)
   enzyme: uridine 3' nucleotidase [Escherichia coli], encoded by cpdB (b4213); located in periplasm (sensu Gram-negative Bacteria)
   enzyme: 3'UMP phosphatase [Escherichia coli], encoded by phoA (b0383); located in periplasm (sensu Gram-negative Bacteria)
- an L-1-phosphatidylethanolamine + H2O => a 2-acyl-1-lyso-phosphatidylethanolamine + a fatty acid + H+ (EC 3.1.1.32; RXN0-6952)
   enzyme: phospholipase A1 [Escherichia coli], encoded by pldA (b3821); cofactors: Ca2+; inhibited by hexadecanesulfonyl fluoride; located in outer membrane (sensu Gram-negative Bacteria)
- a ribonucleoside 5'-monophosphate + H2O => a ribonucleoside + phosphate (EC 3.1.3.5; 5-NUCLEOTID-RXN)
   enzyme: 5'-ribonucleotidase [Escherichia coli], encoded by ushA (b0480); cofactors: Zn2+; activated by Co2+; located in periplasm (sensu Gram-negative Bacteria)
   enzyme: pyrimidine 5'-nucleotidase [Escherichia coli], encoded by yjjG (b4374); cofactors: Mn2+; located in cytosol
   enzyme: nucleoside 5'-monophosphate phosphatase [Escherichia coli], encoded by aphA (b4055); located in periplasm (sensu Gram-negative Bacteria)
   enzyme: ribonucleoside monophosphate phosphohydrolase [Homo sapiens], encoded by NT5E (P21589)
   enzyme: 5'-nucleotidase [Escherichia coli], encoded by umpG (b2744); cofactors: Mn2+, Mg2+, Ni2+, Co2+; located in cytosol
   enzyme: UMP phosphatase [Escherichia coli], encoded by umpH (b0675); located in cytosol
- ethyl acetate + H2O => acetate + ethanol + H+ (EC 3.1.1.113; RXN-17577)
   enzyme: ethyl acetate hydrolase [Pseudomonas veronii], encoded by mekB (Q0MRG5)
- N-(2,3-dihydroxybenzoyl)-L-serine dimer + H2O => 2 N-(2,3-dihydroxybenzoyl)-L-serine + H+ (EC 3.1.1.-; RXN-14479)
   enzyme: Iron(III) enterobactin esterase [Escherichia coli], encoded by fes (b0585); located in cytosol
- an N-acyl-L-homoserine lactone + H2O => an N-acyl-L-homoserine + H+ (EC 3.1.1.81; 3.1.1.81-RXN)
   enzyme: acyl-L-homoserine-lactone lactonohydrolase [Bacillus sp. 240B1], encoded by aiiA (Q9L8R8)
- a 1-acyl-sn-glycerol + H2O => glycerol + a fatty acid + H+ (EC 3.1.1.23; 3.1.1.23-RXN)
   enzyme: 1-monoacylglycerol acylhydrolase [Arabidopsis thaliana], encoded by DSEL (At4g18550); located in cytosol
   enzyme: monoacylglycerol lipase [Saccharomyces cerevisiae], encoded by MGL2 (YMR210W), YJU3 (YKL094W)
   enzyme: Monoglyceride lipase [Homo sapiens], encoded by MGLL (Q99685); located in membrane, cytosol, cytoplasm, nuclear lumen
- a 1-acyl-2-lyso-phosphatidyl-L-serine + H2O => glycerophosphoserine + a fatty acid + H+ (EC 3.1.1.111; RXN-20544)
   enzyme: 2-lysophosphatidylserine sn-1 acylhydrolase [Homo sapiens], encoded by PLA1A (Q53H76); located in extracellular space
- a myo-inositol monophosphate + H2O => myo-inositol + phosphate (EC 3.1.3.25; RXN-10949)
   enzyme: inositol-monophosphate monophosphatase [Homo sapiens], encoded by IMPAD1 (Q9NX62)
   enzyme: myo-inositol-monophosphate monophosphatase [Homo sapiens], encoded by IMPA1 (P29218), IMPA2 (O14732)
- H2O + phosphoenolpyruvate => pyruvate + phosphate (EC 3.1.3.60; PHOSPHOENOLPYRUVATE-PHOSPHATASE-RXN)
   enzyme: phosphoenolpyruvate phosphatase [Escherichia coli], encoded by phoA (b0383); located in periplasm (sensu Gram-negative Bacteria)
   enzyme: phosphoenolpyruvate phosphatase, gene not recorded (protein purple acid phosphatase)
   enzyme: phosphoenolpyruvate phosphatase, gene not recorded (protein purple acid phosphatase); activated by Mg2+; inhibited by Zn2+
   enzyme: phosphoenolpyruvate phosphatase, gene not recorded (protein purple acid phosphatase); activated by Co2+, Ba2+, Mn2+, Mg2+; inhibited by Cu2+, Fe2+, Zn2+, phosphate
   enzyme: phosphoenolpyruvate phosphatase [Arabidopsis thaliana], encoded by PAP12; located in extracellular space
   enzyme: phosphoenolpyruvate phosphatase [Arabidopsis thaliana], encoded by PAP26; located in extracellular space, vacuole
- isobutyl acetate + H2O => isobutanol + acetate + H+ (EC 3.1.1.112; RXN-19386)
   enzyme: isobut acetate esterase [Saccharomyces cerevisiae], encoded by IAH1 (YOR126C)
- dihomo γ-linolenoyl-CoA + H2O => di-homo-γ-linolenate + coenzyme A + H+ (EC 3.1.2.2; RXN-13435)
   enzyme: acyl-CoA thioesterase [Saccharomyces cerevisiae], encoded by TES1 (YJR019C); located in peroxisome
- dGTP + H2O => 2'-deoxyguanosine + triphosphate (EC 3.1.5.1; DGTPTRIPHYDRO-RXN)
   enzyme: dGTP triphosphohydrolase [Escherichia coli], encoded by dgt (b0160); cofactors: Mg2+; activated by a single stranded DNA (allosteric); inhibited by GTP (competitive), GDP; located in cytosol
- D-gluconate 6-phosphate + H2O => D-gluconate + phosphate (EC 3.1.3.-; RXN0-5185)
   enzyme: 6-phosphogluconate phosphatase [Escherichia coli], encoded by yieH (b3715); cofactors: Mg2+; located in cytosol
   enzyme: 6-phospho D-gluconate phosphatase, gene not recorded (protein purple acid phosphatase)
   enzyme: gluconate 6-phosphate phosphatase [Escherichia coli], encoded by phoA (b0383); located in periplasm (sensu Gram-negative Bacteria)
   enzyme: enzyme [Arabidopsis thaliana], encoded by PAP26; located in extracellular space, vacuole
   enzyme: enzyme [Arabidopsis thaliana], encoded by PAP12; located in extracellular space
- H2O + an N-modified aminoacyl-[tRNA] => an uncharged tRNA + an N-modified amino acid + H+ (EC 3.1.1.29; AMINOCYL-TRNA-HYDROLASE-RXN)
   enzyme: peptidyl-tRNA hydrolase [Escherichia coli], encoded by pth (b1204); cofactors: Mg2+
   enzyme: peptidyl-tRNA hydrolase [Escherichia coli], encoded by arfB (b0191)
- a [DNA]-nucleotide-3'-phosphate + H2O => a [DNA]-3'-hydroxyl + phosphate (EC 3.1.3.-; RXN-20426)
   enzyme: 3'-phosphomonoesterase [Escherichia coli], encoded by xthA (b1749); located in cytosol
   enzyme: Endonuclease 4 [Escherichia coli], encoded by nfo (b2159); located in cytosol
- fumonisin B1 + 2 H2O => 2 H+ + aminopentol + 2 propane-1,2,3-tricarboxylate (EC 3.1.1.87; RXN-12265)
   enzyme: fumonisin B1 esterase [Sphingopyxis macrogoltabida], encoded by fumD (D2D3B6)
- 1-oleoyl-sn-glycerol 3-phosphate + H2O => 1-oleoyl-sn-glycerol + phosphate (EC 3.1.3.106; RXN-19707)
   enzyme: 1-oleoyl-sn-glycerol 3-phosphate phosphatase [Arabidopsis thaliana], encoded by NPC3 (At3g03520)
   enzyme: 1-oleoyl-sn-glycerol 3-phosphate phosphatase [Saccharomyces cerevisiae], encoded by PHM8 (YER037W); cofactors: Mg2+
- a 3-O-acetylated rhamnogalacturonan I + H2O => a rhamnogalacturonan type I + acetate (EC 3.1.1.86; RXN-12098)
   enzyme: rhamnogalacturonan 3-O-acetylesterase [Aspergillus aculeatus], encoded by rha1 (Q00017)
- cytidine 2',3'-cyclic monophosphate + H2O => cytidine-3'-monophosphate + H+ (EC 3.1.4.16; RXN-14112)
   enzyme: cytidine 2'3'-cyclic phosphodiesterase [Escherichia coli], encoded by cpdB (b4213); located in periplasm (sensu Gram-negative Bacteria)
- uridine 2'3'-cyclic monophosphate + H2O => uridine 3'-monophosphate + H+ (EC 3.1.4.16; RXN-14091)
   enzyme: uridine 2'3'-cyclic phosphodiesterase [Escherichia coli], encoded by cpdB (b4213); located in periplasm (sensu Gram-negative Bacteria)
- [keratan sulfate]-α-N-acetyl-D-glucosamine 6-O-sulfate + H2O => [keratan sulfate]-α-N-acetyl-D-glucosamine + sulfate + H+ (EC 3.1.6.14; RXN-11570)
   enzyme: N-acetylglucosamine-6-sulfatase, gene not recorded (protein N-acetylglucosamine-6-sulfatase 48 kDa chain + N-acetylglucosamine-6-sulfatase 32 kDa chain)
   enzyme: N-acetylglucosamine-6-sulfatase [Homo sapiens], encoded by GNS (P15586), GNS
- DNA with lesion + H2O => DNA without lesion (EC 3.1.25; RXN0-2621)
   enzyme: Nucleotide excision repair [Escherichia coli], encoded by uvrB (b0779) + uvrC (b1913) + uvrA (b4058); located in cytosol
